Pathway figure: Absolute protein quantitation of the mouse macrophage Toll-like receptor and chemotaxis pathways
Paper: Absolute protein quantitation of the mouse macrophage Toll-like receptor and chemotaxis pathways. Nathan P. Manes, et al. Sci Data. 2022;9:491. PMC9374760, F2
Text mining of the figure suggests these Homo sapiens genes: OPN1SW, PIK3R5, PIK3R1, SRC, ELMO1, ARHGAP5, CX3CL1, CXCR4, PIK3CA, GNAO1, GNA12, GNA13, DOCK2, CDC42, CXCL12, S1PR2, S1PR1, PIK3CB, ARHGEF1, GNAQ, PIK3CG, RHOA, PREX1, RGS1, RGS2, RGS6, RGS9, RGS12, INPP5D, PTEN, ARHGAP24
Text mining of the figure suggests these Mus musculus genes: Opn1sw, Pik3r5, Pik3r1, Src, Elmo1, Arhgap5, nt, nd, Cx3cl1, Cxcr4, Pik3ca, Gnao1, Gna12, Gna13, Dock2, Cdc42, Cxcl12, S1pr2, S1pr1, Pik3cb, Arhgef1, Gnaq, Pik3cg, Rhoa, Prex1, Rgs1, Rgs2, Rgs6, Rgs9, Rgs12, Inpp5d, Pten, Arhgap24

Caption: Quantitation of chemotaxis signaling pathway proteins within mouse BMDMs. LC-PRM assays were performed to quantitate proteins of the chemotaxis signaling pathway. Some proteins were targeted but were not detected (white nodes), possibly because their abundance was below the limit of detection of the LC-MS. Selected clusters of nodes are indicated by encircled numbers: 1. G-protein coupled receptors, 2. phosphatidylinositol 4,5-bisphosphate 3-kinases, 3. guanine nucleotide exchange factors, and 4. small GTPases. This signaling network is described in detail in our earlier article. n.d., not detected. n.t., not targeted.
